# NUDT12, nudix (nucleoside diphosphate linked moiety X)-type motif 12 (Homo sapiens)

Lipid-related gene in the LIPID MAPS Proteome Database (LMP000491). Gene ID 83594. UniProt Q9BQG2.

Synonyms: -
Map Location: 5q21.2
Summary: Nucleotides are involved in numerous biochemical reactions and pathways within the cell as substrates, cofactors, and effectors. Nudix hydrolases, such as NUDT12, regulate the concentrations of individual nucleotides and of nucleotide ratios in response to changing circumstances (Abdelraheim et al., 2003 [PubMed 12790796]).[supplied by OMIM, Mar 2008]
KEGG pathways: Nicotinate and nicotinamide metabolism; Peroxisome
GO function: hydrolase activity (IEA); metal ion binding (IEA)
Domains: Ankyrin repeat-containing domain; NADH pyrophosphatase-like, N-terminal; NUDIX hydrolase, conserved site; NUDIX hydrolase domain; NUDIX hydrolase domain-like; Zinc ribbon, NADH pyrophosphatase